Glycerophospholipid metabolism in Saccharomyces cerevisiae S288C (part 3 of 4)
Subsystem of yeast-GEM, a genome-scale metabolic model of Saccharomyces cerevisiae S288C, version 9.1.1. It holds 471 reactions and 32 genes.

reaction | equation | compartment | EC | gene rule | PMID
r_2786: MLCL (1-16:0, 2-18:1, 4-16:1):PC (1-18:0, 2-18:1) acyltransferase, mitochondrial membrane | monolysocardiolipin (1-16:0, 2-18:1, 4-16:1) + phosphatidylcholine (1-18:0, 2-18:1) <=> cardiolipin (1-16:0, 2-18:1, 3-18:1, 4-16:1) + 1-acylglycerophosphocholine (18:0) | mitochondrial membrane | 2.3.1.23 | TAZ1 | 22345606
r_2790: MLCL (1-16:0, 2-18:1, 4-18:1):PC (1-18:0, 2-16:1) acyltransferase, mitochondrial membrane | monolysocardiolipin (1-16:0, 2-18:1, 4-18:1) + phosphatidylcholine (1-18:0, 2-16:1) <=> cardiolipin (1-16:0, 2-18:1, 3-16:1, 4-18:1) + 1-acylglycerophosphocholine (18:0) | mitochondrial membrane | 2.3.1.23 | TAZ1 | 22345606
r_2601: CL (1-16:0, 2-18:1, 3-16:1, 4-18:1) phospholipase (1-position), mitochondrial membrane | H2O + cardiolipin (1-16:0, 2-18:1, 3-16:1, 4-18:1) => H+ + palmitate + monolysocardiolipin (2-18:1, 3-16:1, 4-18:1) | mitochondrial membrane | 3.5.1.- | CLD1 | 22345606
r_2713: MLCL (2-18:1, 3-16:1, 4-18:1):PC (1-16:1, 2-18:1) acyltransferase, mitochondrial membrane | monolysocardiolipin (2-18:1, 3-16:1, 4-18:1) + phosphatidylcholine (1-16:1, 2-18:1) <=> 1-acylglycerophosphocholine (16:1) + cardiolipin (1-18:1, 2-18:1, 3-16:1, 4-18:1) | mitochondrial membrane | 2.3.1.23 | TAZ1 | 22345606
r_2705: MLCL (2-18:1, 3-16:0, 4-18:1):PC (1-16:1, 2-18:1) acyltransferase, mitochondrial membrane | monolysocardiolipin (2-18:1, 3-16:0, 4-18:1) + phosphatidylcholine (1-16:1, 2-18:1) <=> 1-acylglycerophosphocholine (16:1) + cardiolipin (1-18:1, 2-18:1, 3-16:0, 4-18:1) | mitochondrial membrane | 2.3.1.23 | TAZ1 | 22345606
r_2729: MLCL (1-16:0, 2-16:1, 4-18:1):PC (1-16:1, 2-18:1) acyltransferase, mitochondrial membrane | monolysocardiolipin (1-16:0, 2-16:1, 4-18:1) + phosphatidylcholine (1-16:1, 2-18:1) <=> 1-acylglycerophosphocholine (16:1) + cardiolipin (1-16:0, 2-16:1, 3-18:1, 4-18:1) | mitochondrial membrane | 2.3.1.23 | TAZ1 | 22345606
r_2745: MLCL (1-16:1, 2-16:1, 4-18:1):PC (1-16:1, 2-18:1) acyltransferase, mitochondrial membrane | monolysocardiolipin (1-16:1, 2-16:1, 4-18:1) + phosphatidylcholine (1-16:1, 2-18:1) <=> 1-acylglycerophosphocholine (16:1) + cardiolipin (1-16:1, 2-16:1, 3-18:1, 4-18:1) | mitochondrial membrane | 2.3.1.23 | TAZ1 | 22345606
r_2761: MLCL (1-18:0, 2-16:1, 4-18:1):PC (1-16:1, 2-18:1) acyltransferase, mitochondrial membrane | monolysocardiolipin (1-18:0, 2-16:1, 4-18:1) + phosphatidylcholine (1-16:1, 2-18:1) <=> 1-acylglycerophosphocholine (16:1) + cardiolipin (1-18:0, 2-16:1, 3-18:1, 4-18:1) | mitochondrial membrane | 2.3.1.23 | TAZ1 | 22345606
r_2777: MLCL (1-18:1, 2-16:1, 4-18:1):PC (1-16:1, 2-18:1) acyltransferase, mitochondrial membrane | monolysocardiolipin (1-18:1, 2-16:1, 4-18:1) + phosphatidylcholine (1-16:1, 2-18:1) <=> 1-acylglycerophosphocholine (16:1) + cardiolipin (1-18:1, 2-16:1, 3-18:1, 4-18:1) | mitochondrial membrane | 2.3.1.23 | TAZ1 | 22345606
r_2789: MLCL (1-16:0, 2-18:1, 4-18:1):PC (1-16:1, 2-16:1) acyltransferase, mitochondrial membrane | monolysocardiolipin (1-16:0, 2-18:1, 4-18:1) + phosphatidylcholine (1-16:1, 2-16:1) <=> cardiolipin (1-16:0, 2-18:1, 3-16:1, 4-18:1) + 1-acylglycerophosphocholine (16:1) | mitochondrial membrane | 2.3.1.23 | TAZ1 | 22345606
r_2788: MLCL (1-16:0, 2-18:1, 4-18:1):PC (1-16:0, 2-16:1) acyltransferase, mitochondrial membrane | monolysocardiolipin (1-16:0, 2-18:1, 4-18:1) + phosphatidylcholine (1-16:0, 2-16:1) <=> cardiolipin (1-16:0, 2-18:1, 3-16:1, 4-18:1) + 1-acylglycerophosphocholine (16:0) | mitochondrial membrane | 2.3.1.23 | TAZ1 | 22345606
r_2791: MLCL (1-16:0, 2-18:1, 4-18:1):PC (1-18:1, 2-16:1) acyltransferase, mitochondrial membrane | monolysocardiolipin (1-16:0, 2-18:1, 4-18:1) + phosphatidylcholine (1-18:1, 2-16:1) <=> cardiolipin (1-16:0, 2-18:1, 3-16:1, 4-18:1) + 1-acylglycerophosphocholine (18:1) | mitochondrial membrane | 2.3.1.23 | TAZ1 | 22345606
r_2795: MLCL (1-16:0, 2-18:1, 4-18:1):PC (1-18:1, 2-18:1) acyltransferase, mitochondrial membrane | monolysocardiolipin (1-16:0, 2-18:1, 4-18:1) + phosphatidylcholine (1-18:1, 2-18:1) <=> 1-acylglycerophosphocholine (18:1) + cardiolipin (1-16:0, 2-18:1, 3-18:1, 4-18:1) | mitochondrial membrane | 2.3.1.23 | TAZ1 | 22345606
r_2811: MLCL (1-16:1, 2-18:1, 4-18:1):PC (1-18:1, 2-18:1) acyltransferase, mitochondrial membrane | monolysocardiolipin (1-16:1, 2-18:1, 4-18:1) + phosphatidylcholine (1-18:1, 2-18:1) <=> 1-acylglycerophosphocholine (18:1) + cardiolipin (1-16:1, 2-18:1, 3-18:1, 4-18:1) | mitochondrial membrane | 2.3.1.23 | TAZ1 | 22345606
r_2818: lysoPC acyltransferase (1-18:1, 2-16:1), mitochondrial membrane | 1-acylglycerophosphocholine (18:1) + palmitoleoyl-CoA(4-) => phosphatidylcholine (1-18:1, 2-16:1) + CoA | mitochondrial membrane | - | - | -
r_2819: lysoPC acyltransferase (1-18:1, 2-18:1), mitochondrial membrane | 1-acylglycerophosphocholine (18:1) + oleoyl-CoA => phosphatidylcholine (1-18:1, 2-18:1) + CoA | mitochondrial membrane | - | - | -
r_2808: MLCL (1-16:1, 2-18:1, 4-18:1):PC (1-16:0, 2-18:1) acyltransferase, mitochondrial membrane | monolysocardiolipin (1-16:1, 2-18:1, 4-18:1) + phosphatidylcholine (1-16:0, 2-18:1) <=> 1-acylglycerophosphocholine (16:0) + cardiolipin (1-16:1, 2-18:1, 3-18:1, 4-18:1) | mitochondrial membrane | 2.3.1.23 | TAZ1 | 22345606
r_2792: MLCL (1-16:0, 2-18:1, 4-18:1):PC (1-16:0, 2-18:1) acyltransferase, mitochondrial membrane | monolysocardiolipin (1-16:0, 2-18:1, 4-18:1) + phosphatidylcholine (1-16:0, 2-18:1) <=> 1-acylglycerophosphocholine (16:0) + cardiolipin (1-16:0, 2-18:1, 3-18:1, 4-18:1) | mitochondrial membrane | 2.3.1.23 | TAZ1 | 22345606
r_2812: lysoPC acyltransferase (1-16:0, 2-16:1), mitochondrial membrane | 1-acylglycerophosphocholine (16:0) + palmitoleoyl-CoA(4-) => phosphatidylcholine (1-16:0, 2-16:1) + CoA | mitochondrial membrane | - | - | -
r_2813: lysoPC acyltransferase (1-16:0, 2-18:1), mitochondrial membrane | 1-acylglycerophosphocholine (16:0) + oleoyl-CoA => phosphatidylcholine (1-16:0, 2-18:1) + CoA | mitochondrial membrane | - | - | -
r_2793: MLCL (1-16:0, 2-18:1, 4-18:1):PC (1-16:1, 2-18:1) acyltransferase, mitochondrial membrane | monolysocardiolipin (1-16:0, 2-18:1, 4-18:1) + phosphatidylcholine (1-16:1, 2-18:1) <=> 1-acylglycerophosphocholine (16:1) + cardiolipin (1-16:0, 2-18:1, 3-18:1, 4-18:1) | mitochondrial membrane | 2.3.1.23 | TAZ1 | 22345606
r_2809: MLCL (1-16:1, 2-18:1, 4-18:1):PC (1-16:1, 2-18:1) acyltransferase, mitochondrial membrane | monolysocardiolipin (1-16:1, 2-18:1, 4-18:1) + phosphatidylcholine (1-16:1, 2-18:1) <=> 1-acylglycerophosphocholine (16:1) + cardiolipin (1-16:1, 2-18:1, 3-18:1, 4-18:1) | mitochondrial membrane | 2.3.1.23 | TAZ1 | 22345606
r_2814: lysoPC acyltransferase (1-16:1, 2-16:1), mitochondrial membrane | 1-acylglycerophosphocholine (16:1) + palmitoleoyl-CoA(4-) => phosphatidylcholine (1-16:1, 2-16:1) + CoA | mitochondrial membrane | - | - | -
r_2815: lysoPC acyltransferase (1-16:1, 2-18:1), mitochondrial membrane | 1-acylglycerophosphocholine (16:1) + oleoyl-CoA => phosphatidylcholine (1-16:1, 2-18:1) + CoA | mitochondrial membrane | - | - | -
r_2810: MLCL (1-16:1, 2-18:1, 4-18:1):PC (1-18:0, 2-18:1) acyltransferase, mitochondrial membrane | monolysocardiolipin (1-16:1, 2-18:1, 4-18:1) + phosphatidylcholine (1-18:0, 2-18:1) <=> 1-acylglycerophosphocholine (18:0) + cardiolipin (1-16:1, 2-18:1, 3-18:1, 4-18:1) | mitochondrial membrane | 2.3.1.23 | TAZ1 | 22345606
r_2794: MLCL (1-16:0, 2-18:1, 4-18:1):PC (1-18:0, 2-18:1) acyltransferase, mitochondrial membrane | monolysocardiolipin (1-16:0, 2-18:1, 4-18:1) + phosphatidylcholine (1-18:0, 2-18:1) <=> 1-acylglycerophosphocholine (18:0) + cardiolipin (1-16:0, 2-18:1, 3-18:1, 4-18:1) | mitochondrial membrane | 2.3.1.23 | TAZ1 | 22345606
r_2816: lysoPC acyltransferase (1-18:0, 2-16:1), mitochondrial membrane | 1-acylglycerophosphocholine (18:0) + palmitoleoyl-CoA(4-) => phosphatidylcholine (1-18:0, 2-16:1) + CoA | mitochondrial membrane | - | - | -
r_2817: lysoPC acyltransferase (1-18:0, 2-18:1), mitochondrial membrane | 1-acylglycerophosphocholine (18:0) + oleoyl-CoA => phosphatidylcholine (1-18:0, 2-18:1) + CoA | mitochondrial membrane | - | - | -
r_2602: CL (1-16:0, 2-16:1, 3-16:0, 4-16:1) phospholipase (3-position), mitochondrial membrane | H2O + cardiolipin (1-16:0, 2-16:1, 3-16:0, 4-16:1) => H+ + palmitate + monolysocardiolipin (1-16:0, 2-16:1, 4-16:1) | mitochondrial membrane | 3.5.1.- | CLD1 | 22345606
r_2554: CL synthase (1-16:1, 2-16:1, 3-16:0, 4-16:1), mitochondrial membrane | CDP-diacylglycerol (1-16:1, 2-16:1) + phosphatidylglycerol (1-16:0, 2-16:1) => 2 H+ + CMP + cardiolipin (1-16:1, 2-16:1, 3-16:0, 4-16:1) | mitochondrial membrane | 2.7.8.41 | CRD1 | 22345606
r_2560: CL synthase (1-18:0, 2-16:1, 3-16:0, 4-16:1), mitochondrial membrane | CDP-diacylglycerol (1-18:0, 2-16:1) + phosphatidylglycerol (1-16:0, 2-16:1) => 2 H+ + CMP + cardiolipin (1-18:0, 2-16:1, 3-16:0, 4-16:1) | mitochondrial membrane | 2.7.8.41 | CRD1 | 22345606
r_2590: CL (1-18:0, 2-16:1, 3-16:0, 4-16:1) phospholipase (1-position), mitochondrial membrane | H2O + cardiolipin (1-18:0, 2-16:1, 3-16:0, 4-16:1) => H+ + monolysocardiolipin (2-16:1, 3-16:0, 4-16:1) + stearate | mitochondrial membrane | 3.5.1.- | CLD1 | 22345606
r_2608: CL (1-18:0, 2-16:1, 3-16:0, 4-16:1) phospholipase (3-position), mitochondrial membrane | H2O + cardiolipin (1-18:0, 2-16:1, 3-16:0, 4-16:1) => H+ + palmitate + monolysocardiolipin (1-18:0, 2-16:1, 4-16:1) | mitochondrial membrane | 3.5.1.- | CLD1 | 22345606
r_2566: CL synthase (1-18:1, 2-16:1, 3-16:0, 4-16:1), mitochondrial membrane | CDP-diacylglycerol (1-18:1, 2-16:1) + phosphatidylglycerol (1-16:0, 2-16:1) => 2 H+ + CMP + cardiolipin (1-18:1, 2-16:1, 3-16:0, 4-16:1) | mitochondrial membrane | 2.7.8.41 | CRD1 | 22345606
r_2572: CL synthase (1-16:0, 2-18:1, 3-16:0, 4-16:1), mitochondrial membrane | CDP-diacylglycerol (1-16:0, 2-18:1) + phosphatidylglycerol (1-16:0, 2-16:1) => 2 H+ + CMP + cardiolipin (1-16:0, 2-18:1, 3-16:0, 4-16:1) | mitochondrial membrane | 2.7.8.41 | CRD1 | 22345606
r_2596: CL (1-16:0, 2-18:1, 3-16:0, 4-16:1) phospholipase (1-position), mitochondrial membrane | H2O + cardiolipin (1-16:0, 2-18:1, 3-16:0, 4-16:1) => H+ + palmitate + monolysocardiolipin (2-18:1, 3-16:0, 4-16:1) | mitochondrial membrane | 3.5.1.- | CLD1 | 22345606
r_2614: CL (1-16:0, 2-18:1, 3-16:0, 4-16:1) phospholipase (3-position), mitochondrial membrane | H2O + cardiolipin (1-16:0, 2-18:1, 3-16:0, 4-16:1) => H+ + palmitate + monolysocardiolipin (1-16:0, 2-18:1, 4-16:1) | mitochondrial membrane | 3.5.1.- | CLD1 | 22345606
r_2578: CL synthase (1-16:1, 2-18:1, 3-16:0, 4-16:1), mitochondrial membrane | CDP-diacylglycerol (1-16:1, 2-18:1) + phosphatidylglycerol (1-16:0, 2-16:1) => 2 H+ + CMP + cardiolipin (1-16:1, 2-18:1, 3-16:0, 4-16:1) | mitochondrial membrane | 2.7.8.41 | CRD1 | 22345606
r_3098: PG phospholipase C (1-16:0, 2-16:1), mitochondrial membrane | H2O + phosphatidylglycerol (1-16:0, 2-16:1) => 2 H+ + glycerol 3-phosphate + diglyceride (1-16:0, 2-16:1) | mitochondrial membrane | 3.1.4.- | PGC1 | 22345606
r_2537: phosphatidylglycerolphosphate synthase (1-16:1, 2-16:1), mitochondrial membrane | CDP-diacylglycerol (1-16:1, 2-16:1) + glycerol 3-phosphate => CMP + 3-(3-sn-phosphatidyl)-sn-glycerol 1-phosphate (1-16:1, 2-16:1) | mitochondrial membrane | 2.7.8.5 | PGS1 | 22345606
r_2543: PGP phosphatase (1-16:1, 2-16:1), mitochondrial membrane | 3-(3-sn-phosphatidyl)-sn-glycerol 1-phosphate (1-16:1, 2-16:1) + H2O => 2 H+ + phosphate + phosphatidylglycerol (1-16:1, 2-16:1) | mitochondrial membrane | 3.1.3.27 | GEP4 | 22345606
r_2549: CL synthase (1-16:0, 2-16:1, 3-16:1, 4-16:1), mitochondrial membrane | CDP-diacylglycerol (1-16:0, 2-16:1) + phosphatidylglycerol (1-16:1, 2-16:1) => 2 H+ + CMP + cardiolipin (1-16:0, 2-16:1, 3-16:1, 4-16:1) | mitochondrial membrane | 2.7.8.41 | CRD1 | 22345606
r_2555: CL synthase (1-16:1, 2-16:1, 3-16:1, 4-16:1), mitochondrial membrane | CDP-diacylglycerol (1-16:1, 2-16:1) + phosphatidylglycerol (1-16:1, 2-16:1) => 2 H+ + CMP + cardiolipin (1-16:1, 2-16:1, 3-16:1, 4-16:1) | mitochondrial membrane | 2.7.8.41 | CRD1 | 22345606
r_2561: CL synthase (1-18:0, 2-16:1, 3-16:1, 4-16:1), mitochondrial membrane | CDP-diacylglycerol (1-18:0, 2-16:1) + phosphatidylglycerol (1-16:1, 2-16:1) => 2 H+ + CMP + cardiolipin (1-18:0, 2-16:1, 3-16:1, 4-16:1) | mitochondrial membrane | 2.7.8.41 | CRD1 | 22345606
r_2567: CL synthase (1-18:1, 2-16:1, 3-16:1, 4-16:1), mitochondrial membrane | CDP-diacylglycerol (1-18:1, 2-16:1) + phosphatidylglycerol (1-16:1, 2-16:1) => 2 H+ + CMP + cardiolipin (1-18:1, 2-16:1, 3-16:1, 4-16:1) | mitochondrial membrane | 2.7.8.41 | CRD1 | 22345606
r_2573: CL synthase (1-16:0, 2-18:1, 3-16:1, 4-16:1), mitochondrial membrane | CDP-diacylglycerol (1-16:0, 2-18:1) + phosphatidylglycerol (1-16:1, 2-16:1) => 2 H+ + CMP + cardiolipin (1-16:0, 2-18:1, 3-16:1, 4-16:1) | mitochondrial membrane | 2.7.8.41 | CRD1 | 22345606
r_2579: CL synthase (1-16:1, 2-18:1, 3-16:1, 4-16:1), mitochondrial membrane | CDP-diacylglycerol (1-16:1, 2-18:1) + phosphatidylglycerol (1-16:1, 2-16:1) => 2 H+ + CMP + cardiolipin (1-16:1, 2-18:1, 3-16:1, 4-16:1) | mitochondrial membrane | 2.7.8.41 | CRD1 | 22345606
r_3099: PG phospholipase C (1-16:1, 2-16:1), mitochondrial membrane | H2O + phosphatidylglycerol (1-16:1, 2-16:1) => 2 H+ + glycerol 3-phosphate + diglyceride (1-16:1, 2-16:1) | mitochondrial membrane | 3.1.4.- | PGC1 | 22345606
r_2538: phosphatidylglycerolphosphate synthase (1-18:0, 2-16:1), mitochondrial membrane | CDP-diacylglycerol (1-18:0, 2-16:1) + glycerol 3-phosphate => CMP + 3-(3-sn-phosphatidyl)-sn-glycerol 1-phosphate (1-18:0, 2-16:1) | mitochondrial membrane | 2.7.8.5 | PGS1 | 22345606
r_2544: PGP phosphatase (1-18:0, 2-16:1), mitochondrial membrane | 3-(3-sn-phosphatidyl)-sn-glycerol 1-phosphate (1-18:0, 2-16:1) + H2O => 2 H+ + phosphate + phosphatidylglycerol (1-18:0, 2-16:1) | mitochondrial membrane | 3.1.3.27 | GEP4 | 22345606
r_2550: CL synthase (1-16:0, 2-16:1, 3-18:0, 4-16:1), mitochondrial membrane | CDP-diacylglycerol (1-16:0, 2-16:1) + phosphatidylglycerol (1-18:0, 2-16:1) => 2 H+ + CMP + cardiolipin (1-16:0, 2-16:1, 3-18:0, 4-16:1) | mitochondrial membrane | 2.7.8.41 | CRD1 | 22345606
r_2586: CL (1-16:0, 2-16:1, 3-18:0, 4-16:1) phospholipase (1-position), mitochondrial membrane | H2O + cardiolipin (1-16:0, 2-16:1, 3-18:0, 4-16:1) => H+ + palmitate + monolysocardiolipin (2-16:1, 3-18:0, 4-16:1) | mitochondrial membrane | 3.5.1.- | CLD1 | 22345606
r_2603: CL (1-16:0, 2-16:1, 3-18:0, 4-16:1) phospholipase (3-position), mitochondrial membrane | H2O + cardiolipin (1-16:0, 2-16:1, 3-18:0, 4-16:1) => H+ + stearate + monolysocardiolipin (1-16:0, 2-16:1, 4-16:1) | mitochondrial membrane | 3.5.1.- | CLD1 | 22345606
r_2556: CL synthase (1-16:1, 2-16:1, 3-18:0, 4-16:1), mitochondrial membrane | CDP-diacylglycerol (1-16:1, 2-16:1) + phosphatidylglycerol (1-18:0, 2-16:1) => 2 H+ + CMP + cardiolipin (1-16:1, 2-16:1, 3-18:0, 4-16:1) | mitochondrial membrane | 2.7.8.41 | CRD1 | 22345606
r_2562: CL synthase (1-18:0, 2-16:1, 3-18:0, 4-16:1), mitochondrial membrane | CDP-diacylglycerol (1-18:0, 2-16:1) + phosphatidylglycerol (1-18:0, 2-16:1) => 2 H+ + CMP + cardiolipin (1-18:0, 2-16:1, 3-18:0, 4-16:1) | mitochondrial membrane | 2.7.8.41 | CRD1 | 22345606
r_2592: CL (1-18:0, 2-16:1, 3-18:0, 4-16:1) phospholipase (1-position), mitochondrial membrane | H2O + cardiolipin (1-18:0, 2-16:1, 3-18:0, 4-16:1) => H+ + monolysocardiolipin (2-16:1, 3-18:0, 4-16:1) + stearate | mitochondrial membrane | 3.5.1.- | CLD1 | 22345606
r_2609: CL (1-18:0, 2-16:1, 3-18:0, 4-16:1) phospholipase (3-position), mitochondrial membrane | H2O + cardiolipin (1-18:0, 2-16:1, 3-18:0, 4-16:1) => H+ + stearate + monolysocardiolipin (1-18:0, 2-16:1, 4-16:1) | mitochondrial membrane | 3.5.1.- | CLD1 | 22345606
r_2568: CL synthase (1-18:1, 2-16:1, 3-18:0, 4-16:1), mitochondrial membrane | CDP-diacylglycerol (1-18:1, 2-16:1) + phosphatidylglycerol (1-18:0, 2-16:1) => 2 H+ + CMP + cardiolipin (1-18:1, 2-16:1, 3-18:0, 4-16:1) | mitochondrial membrane | 2.7.8.41 | CRD1 | 22345606
r_2574: CL synthase (1-16:0, 2-18:1, 3-18:0, 4-16:1), mitochondrial membrane | CDP-diacylglycerol (1-16:0, 2-18:1) + phosphatidylglycerol (1-18:0, 2-16:1) => 2 H+ + CMP + cardiolipin (1-16:0, 2-18:1, 3-18:0, 4-16:1) | mitochondrial membrane | 2.7.8.41 | CRD1 | 22345606
r_2598: CL (1-16:0, 2-18:1, 3-18:0, 4-16:1) phospholipase (1-position), mitochondrial membrane | H2O + cardiolipin (1-16:0, 2-18:1, 3-18:0, 4-16:1) => H+ + palmitate + monolysocardiolipin (2-18:1, 3-18:0, 4-16:1) | mitochondrial membrane | 3.5.1.- | CLD1 | 22345606
r_2615: CL (1-16:0, 2-18:1, 3-18:0, 4-16:1) phospholipase (3-position), mitochondrial membrane | H2O + cardiolipin (1-16:0, 2-18:1, 3-18:0, 4-16:1) => H+ + stearate + monolysocardiolipin (1-16:0, 2-18:1, 4-16:1) | mitochondrial membrane | 3.5.1.- | CLD1 | 22345606
r_2580: CL synthase (1-16:1, 2-18:1, 3-18:0, 4-16:1), mitochondrial membrane | CDP-diacylglycerol (1-16:1, 2-18:1) + phosphatidylglycerol (1-18:0, 2-16:1) => 2 H+ + CMP + cardiolipin (1-16:1, 2-18:1, 3-18:0, 4-16:1) | mitochondrial membrane | 2.7.8.41 | CRD1 | 22345606
r_3100: PG phospholipase C (1-18:0, 2-16:1), mitochondrial membrane | H2O + phosphatidylglycerol (1-18:0, 2-16:1) => 2 H+ + glycerol 3-phosphate + diglyceride (1-18:0, 2-16:1) | mitochondrial membrane | 3.1.4.- | PGC1 | 22345606
r_2539: phosphatidylglycerolphosphate synthase (1-18:1, 2-16:1), mitochondrial membrane | CDP-diacylglycerol (1-18:1, 2-16:1) + glycerol 3-phosphate => CMP + 3-(3-sn-phosphatidyl)-sn-glycerol 1-phosphate (1-18:1, 2-16:1) | mitochondrial membrane | 2.7.8.5 | PGS1 | 22345606
r_2545: PGP phosphatase (1-18:1, 2-16:1), mitochondrial membrane | 3-(3-sn-phosphatidyl)-sn-glycerol 1-phosphate (1-18:1, 2-16:1) + H2O => 2 H+ + phosphate + phosphatidylglycerol (1-18:1, 2-16:1) | mitochondrial membrane | 3.1.3.27 | GEP4 | 22345606
r_2551: CL synthase (1-16:0, 2-16:1, 3-18:1, 4-16:1), mitochondrial membrane | CDP-diacylglycerol (1-16:0, 2-16:1) + phosphatidylglycerol (1-18:1, 2-16:1) => 2 H+ + CMP + cardiolipin (1-16:0, 2-16:1, 3-18:1, 4-16:1) | mitochondrial membrane | 2.7.8.41 | CRD1 | 22345606
r_2557: CL synthase (1-16:1, 2-16:1, 3-18:1, 4-16:1), mitochondrial membrane | CDP-diacylglycerol (1-16:1, 2-16:1) + phosphatidylglycerol (1-18:1, 2-16:1) => 2 H+ + CMP + cardiolipin (1-16:1, 2-16:1, 3-18:1, 4-16:1) | mitochondrial membrane | 2.7.8.41 | CRD1 | 22345606
r_2563: CL synthase (1-18:0, 2-16:1, 3-18:1, 4-16:1), mitochondrial membrane | CDP-diacylglycerol (1-18:0, 2-16:1) + phosphatidylglycerol (1-18:1, 2-16:1) => 2 H+ + CMP + cardiolipin (1-18:0, 2-16:1, 3-18:1, 4-16:1) | mitochondrial membrane | 2.7.8.41 | CRD1 | 22345606
r_2569: CL synthase (1-18:1, 2-16:1, 3-18:1, 4-16:1), mitochondrial membrane | CDP-diacylglycerol (1-18:1, 2-16:1) + phosphatidylglycerol (1-18:1, 2-16:1) => 2 H+ + CMP + cardiolipin (1-18:1, 2-16:1, 3-18:1, 4-16:1) | mitochondrial membrane | 2.7.8.41 | CRD1 | 22345606
r_2575: CL synthase (1-16:0, 2-18:1, 3-18:1, 4-16:1), mitochondrial membrane | CDP-diacylglycerol (1-16:0, 2-18:1) + phosphatidylglycerol (1-18:1, 2-16:1) => 2 H+ + CMP + cardiolipin (1-16:0, 2-18:1, 3-18:1, 4-16:1) | mitochondrial membrane | 2.7.8.41 | CRD1 | 22345606
r_2581: CL synthase (1-16:1, 2-18:1, 3-18:1, 4-16:1), mitochondrial membrane | CDP-diacylglycerol (1-16:1, 2-18:1) + phosphatidylglycerol (1-18:1, 2-16:1) => 2 H+ + CMP + cardiolipin (1-16:1, 2-18:1, 3-18:1, 4-16:1) | mitochondrial membrane | 2.7.8.41 | CRD1 | 22345606
r_3101: PG phospholipase C (1-18:1, 2-16:1), mitochondrial membrane | H2O + phosphatidylglycerol (1-18:1, 2-16:1) => 2 H+ + glycerol 3-phosphate + diglyceride (1-18:1, 2-16:1) | mitochondrial membrane | 3.1.4.- | PGC1 | 22345606
r_2540: phosphatidylglycerolphosphate synthase (1-16:0, 2-18:1), mitochondrial membrane | CDP-diacylglycerol (1-16:0, 2-18:1) + glycerol 3-phosphate => CMP + 3-(3-sn-phosphatidyl)-sn-glycerol 1-phosphate (1-16:0, 2-18:1) | mitochondrial membrane | 2.7.8.5 | PGS1 | 22345606
r_2546: PGP phosphatase (1-16:0, 2-18:1), mitochondrial membrane | 3-(3-sn-phosphatidyl)-sn-glycerol 1-phosphate (1-16:0, 2-18:1) + H2O => 2 H+ + phosphate + phosphatidylglycerol (1-16:0, 2-18:1) | mitochondrial membrane | 3.1.3.27 | GEP4 | 22345606
r_2552: CL synthase (1-16:0, 2-16:1, 3-16:0, 4-18:1), mitochondrial membrane | CDP-diacylglycerol (1-16:0, 2-16:1) + phosphatidylglycerol (1-16:0, 2-18:1) => 2 H+ + CMP + cardiolipin (1-16:0, 2-16:1, 3-16:0, 4-18:1) | mitochondrial membrane | 2.7.8.41 | CRD1 | 22345606
r_2588: CL (1-16:0, 2-16:1, 3-16:0, 4-18:1) phospholipase (1-position), mitochondrial membrane | H2O + cardiolipin (1-16:0, 2-16:1, 3-16:0, 4-18:1) => H+ + palmitate + monolysocardiolipin (2-16:1, 3-16:0, 4-18:1) | mitochondrial membrane | 3.5.1.- | CLD1 | 22345606
r_2604: CL (1-16:0, 2-16:1, 3-16:0, 4-18:1) phospholipase (3-position), mitochondrial membrane | H2O + cardiolipin (1-16:0, 2-16:1, 3-16:0, 4-18:1) => H+ + palmitate + monolysocardiolipin (1-16:0, 2-16:1, 4-18:1) | mitochondrial membrane | 3.5.1.- | CLD1 | 22345606
r_2558: CL synthase (1-16:1, 2-16:1, 3-16:0, 4-18:1), mitochondrial membrane | CDP-diacylglycerol (1-16:1, 2-16:1) + phosphatidylglycerol (1-16:0, 2-18:1) => 2 H+ + CMP + cardiolipin (1-16:1, 2-16:1, 3-16:0, 4-18:1) | mitochondrial membrane | 2.7.8.41 | CRD1 | 22345606
r_2564: CL synthase (1-18:0, 2-16:1, 3-16:0, 4-18:1), mitochondrial membrane | CDP-diacylglycerol (1-18:0, 2-16:1) + phosphatidylglycerol (1-16:0, 2-18:1) => 2 H+ + CMP + cardiolipin (1-18:0, 2-16:1, 3-16:0, 4-18:1) | mitochondrial membrane | 2.7.8.41 | CRD1 | 22345606
r_2594: CL (1-18:0, 2-16:1, 3-16:0, 4-18:1) phospholipase (1-position), mitochondrial membrane | H2O + cardiolipin (1-18:0, 2-16:1, 3-16:0, 4-18:1) => H+ + monolysocardiolipin (2-16:1, 3-16:0, 4-18:1) + stearate | mitochondrial membrane | 3.5.1.- | CLD1 | 22345606
r_2610: CL (1-18:0, 2-16:1, 3-16:0, 4-18:1) phospholipase (3-position), mitochondrial membrane | H2O + cardiolipin (1-18:0, 2-16:1, 3-16:0, 4-18:1) => H+ + palmitate + monolysocardiolipin (1-18:0, 2-16:1, 4-18:1) | mitochondrial membrane | 3.5.1.- | CLD1 | 22345606
r_2570: CL synthase (1-18:1, 2-16:1, 3-16:0, 4-18:1), mitochondrial membrane | CDP-diacylglycerol (1-18:1, 2-16:1) + phosphatidylglycerol (1-16:0, 2-18:1) => 2 H+ + CMP + cardiolipin (1-18:1, 2-16:1, 3-16:0, 4-18:1) | mitochondrial membrane | 2.7.8.41 | CRD1 | 22345606
r_2576: CL synthase (1-16:0, 2-18:1, 3-16:0, 4-18:1), mitochondrial membrane | CDP-diacylglycerol (1-16:0, 2-18:1) + phosphatidylglycerol (1-16:0, 2-18:1) => 2 H+ + CMP + cardiolipin (1-16:0, 2-18:1, 3-16:0, 4-18:1) | mitochondrial membrane | 2.7.8.41 | CRD1 | 22345606
r_2600: CL (1-16:0, 2-18:1, 3-16:0, 4-18:1) phospholipase (1-position), mitochondrial membrane | H2O + cardiolipin (1-16:0, 2-18:1, 3-16:0, 4-18:1) => H+ + palmitate + monolysocardiolipin (2-18:1, 3-16:0, 4-18:1) | mitochondrial membrane | 3.5.1.- | CLD1 | 22345606
r_2616: CL (1-16:0, 2-18:1, 3-16:0, 4-18:1) phospholipase (3-position), mitochondrial membrane | H2O + cardiolipin (1-16:0, 2-18:1, 3-16:0, 4-18:1) => H+ + palmitate + monolysocardiolipin (1-16:0, 2-18:1, 4-18:1) | mitochondrial membrane | 3.5.1.- | CLD1 | 22345606
r_2582: CL synthase (1-16:1, 2-18:1, 3-16:0, 4-18:1), mitochondrial membrane | CDP-diacylglycerol (1-16:1, 2-18:1) + phosphatidylglycerol (1-16:0, 2-18:1) => 2 H+ + CMP + cardiolipin (1-16:1, 2-18:1, 3-16:0, 4-18:1) | mitochondrial membrane | 2.7.8.41 | CRD1 | 22345606
r_3102: PG phospholipase C (1-16:0, 2-18:1), mitochondrial membrane | H2O + phosphatidylglycerol (1-16:0, 2-18:1) => 2 H+ + glycerol 3-phosphate + diglyceride (1-16:0, 2-18:1) | mitochondrial membrane | 3.1.4.- | PGC1 | 22345606
r_2541: phosphatidylglycerolphosphate synthase (1-16:1, 2-18:1), mitochondrial membrane | CDP-diacylglycerol (1-16:1, 2-18:1) + glycerol 3-phosphate => CMP + 3-(3-sn-phosphatidyl)-sn-glycerol 1-phosphate (1-16:1, 2-18:1) | mitochondrial membrane | 2.7.8.5 | PGS1 | 22345606
r_2547: PGP phosphatase (1-16:1, 2-18:1), mitochondrial membrane | 3-(3-sn-phosphatidyl)-sn-glycerol 1-phosphate (1-16:1, 2-18:1) + H2O => 2 H+ + phosphate + phosphatidylglycerol (1-16:1, 2-18:1) | mitochondrial membrane | 3.1.3.27 | GEP4 | 22345606
r_2553: CL synthase (1-16:0, 2-16:1, 3-16:1, 4-18:1), mitochondrial membrane | CDP-diacylglycerol (1-16:0, 2-16:1) + phosphatidylglycerol (1-16:1, 2-18:1) => 2 H+ + CMP + cardiolipin (1-16:0, 2-16:1, 3-16:1, 4-18:1) | mitochondrial membrane | 2.7.8.41 | CRD1 | 22345606
r_2559: CL synthase (1-16:1, 2-16:1, 3-16:1, 4-18:1), mitochondrial membrane | CDP-diacylglycerol (1-16:1, 2-16:1) + phosphatidylglycerol (1-16:1, 2-18:1) => 2 H+ + CMP + cardiolipin (1-16:1, 2-16:1, 3-16:1, 4-18:1) | mitochondrial membrane | 2.7.8.41 | CRD1 | 22345606
r_2565: CL synthase (1-18:0, 2-16:1, 3-16:1, 4-18:1), mitochondrial membrane | CDP-diacylglycerol (1-18:0, 2-16:1) + phosphatidylglycerol (1-16:1, 2-18:1) => 2 H+ + CMP + cardiolipin (1-18:0, 2-16:1, 3-16:1, 4-18:1) | mitochondrial membrane | 2.7.8.41 | CRD1 | 22345606
r_2571: CL synthase (1-18:1, 2-16:1, 3-16:1, 4-18:1), mitochondrial membrane | CDP-diacylglycerol (1-18:1, 2-16:1) + phosphatidylglycerol (1-16:1, 2-18:1) => 2 H+ + CMP + cardiolipin (1-18:1, 2-16:1, 3-16:1, 4-18:1) | mitochondrial membrane | 2.7.8.41 | CRD1 | 22345606
r_2577: CL synthase (1-16:0, 2-18:1, 3-16:1, 4-18:1), mitochondrial membrane | CDP-diacylglycerol (1-16:0, 2-18:1) + phosphatidylglycerol (1-16:1, 2-18:1) => 2 H+ + CMP + cardiolipin (1-16:0, 2-18:1, 3-16:1, 4-18:1) | mitochondrial membrane | 2.7.8.41 | CRD1 | 22345606
r_2583: CL synthase (1-16:1, 2-18:1, 3-16:1, 4-18:1), mitochondrial membrane | CDP-diacylglycerol (1-16:1, 2-18:1) + phosphatidylglycerol (1-16:1, 2-18:1) => 2 H+ + CMP + cardiolipin (1-16:1, 2-18:1, 3-16:1, 4-18:1) | mitochondrial membrane | 2.7.8.41 | CRD1 | 22345606
r_3103: PG phospholipase C (1-16:1, 2-18:1), mitochondrial membrane | H2O + phosphatidylglycerol (1-16:1, 2-18:1) => 2 H+ + glycerol 3-phosphate + diglyceride (1-16:1, 2-18:1) | mitochondrial membrane | 3.1.4.- | PGC1 | 22345606
r_2441: CDP-diacylglycerol synthase (1-16:1, 2-16:1), mitochondrial membrane | CTP + H+ + phosphatidate (1-16:1, 2-16:1) <=> diphosphate + CDP-diacylglycerol (1-16:1, 2-16:1) | mitochondrial membrane | 2.7.7.41 | TAM41 | 22345606
r_2442: CDP-diacylglycerol synthase (1-18:0, 2-16:1), mitochondrial membrane | CTP + H+ + phosphatidate (1-18:0, 2-16:1) <=> diphosphate + CDP-diacylglycerol (1-18:0, 2-16:1) | mitochondrial membrane | 2.7.7.41 | TAM41 | 22345606
r_2443: CDP-diacylglycerol synthase (1-18:1, 2-16:1), mitochondrial membrane | CTP + H+ + phosphatidate (1-18:1, 2-16:1) <=> diphosphate + CDP-diacylglycerol (1-18:1, 2-16:1) | mitochondrial membrane | 2.7.7.41 | TAM41 | 22345606
r_2444: CDP-diacylglycerol synthase (1-16:0, 2-18:1), mitochondrial membrane | CTP + H+ + phosphatidate (1-16:0, 2-18:1) <=> diphosphate + CDP-diacylglycerol (1-16:0, 2-18:1) | mitochondrial membrane | 2.7.7.41 | TAM41 | 22345606
r_2445: CDP-diacylglycerol synthase (1-16:1, 2-18:1), mitochondrial membrane | CTP + H+ + phosphatidate (1-16:1, 2-18:1) <=> diphosphate + CDP-diacylglycerol (1-16:1, 2-18:1) | mitochondrial membrane | 2.7.7.41 | TAM41 | 22345606
r_2462: lysoPI acyltransferase (1-18:0, 2-16:1), ER membrane | stearoyl-CoA + sn-2-acyl-1-lysophosphatidylinositol (16:1) <=> CoA + 1-phosphatidyl-1D-myo-inositol (1-18:0, 2-16:1) | endoplasmic reticulum membrane | 2.3.-.- | CST26 | 22345606
r_2463: lysoPI acyltransferase (1-18:0, 2-18:1), ER membrane | stearoyl-CoA + sn-2-acyl-1-lysophosphatidylinositol (18:1) <=> CoA + 1-phosphatidyl-1D-myo-inositol (1-18:0, 2-18:1) | endoplasmic reticulum membrane | 2.3.-.- | CST26 | 22345606
r_2464: PS decarboxylase (1-16:0, 2-16:1), mitochondrial membrane | phosphatidyl-L-serine (1-16:0, 2-16:1) => CO2 + phosphatidylethanolamine (1-16:0, 2-16:1) | mitochondrial membrane | 4.1.1.65 | PSD1 | 22345606
r_2465: PS decarboxylase (1-16:1, 2-16:1), mitochondrial membrane | phosphatidyl-L-serine (1-16:1, 2-16:1) => CO2 + phosphatidylethanolamine (1-16:1, 2-16:1) | mitochondrial membrane | 4.1.1.65 | PSD1 | 22345606
r_2466: PS decarboxylase (1-18:0, 2-16:1), mitochondrial membrane | phosphatidyl-L-serine (1-18:0, 2-16:1) => CO2 + phosphatidylethanolamine (1-18:0, 2-16:1) | mitochondrial membrane | 4.1.1.65 | PSD1 | 22345606
r_2467: PS decarboxylase (1-18:1, 2-16:1), mitochondrial membrane | phosphatidyl-L-serine (1-18:1, 2-16:1) => CO2 + phosphatidylethanolamine (1-18:1, 2-16:1) | mitochondrial membrane | 4.1.1.65 | PSD1 | 22345606
r_2468: PS decarboxylase (1-16:0, 2-18:1), mitochondrial membrane | phosphatidyl-L-serine (1-16:0, 2-18:1) => CO2 + phosphatidylethanolamine (1-16:0, 2-18:1) | mitochondrial membrane | 4.1.1.65 | PSD1 | 22345606
r_2469: PS decarboxylase (1-16:1, 2-18:1), mitochondrial membrane | phosphatidyl-L-serine (1-16:1, 2-18:1) => CO2 + phosphatidylethanolamine (1-16:1, 2-18:1) | mitochondrial membrane | 4.1.1.65 | PSD1 | 22345606
r_2470: PS decarboxylase (1-18:0, 2-18:1), mitochondrial membrane | phosphatidyl-L-serine (1-18:0, 2-18:1) => CO2 + phosphatidylethanolamine (1-18:0, 2-18:1) | mitochondrial membrane | 4.1.1.65 | PSD1 | 22345606
r_2471: PS decarboxylase (1-18:1, 2-18:1), mitochondrial membrane | phosphatidyl-L-serine (1-18:1, 2-18:1) => CO2 + phosphatidylethanolamine (1-18:1, 2-18:1) | mitochondrial membrane | 4.1.1.65 | PSD1 | 22345606
r_2472: PS decarboxylase (1-16:0, 2-16:1), Golgi membrane | phosphatidyl-L-serine (1-16:0, 2-16:1) => CO2 + phosphatidylethanolamine (1-16:0, 2-16:1) | Golgi membrane | 4.1.1.65 | PSD2 | 22345606
r_2473: PS decarboxylase (1-16:1, 2-16:1), Golgi membrane | phosphatidyl-L-serine (1-16:1, 2-16:1) => CO2 + phosphatidylethanolamine (1-16:1, 2-16:1) | Golgi membrane | 4.1.1.65 | PSD2 | 22345606
r_2474: PS decarboxylase (1-18:0, 2-16:1), Golgi membrane | phosphatidyl-L-serine (1-18:0, 2-16:1) => CO2 + phosphatidylethanolamine (1-18:0, 2-16:1) | Golgi membrane | 4.1.1.65 | PSD2 | 22345606
r_2475: PS decarboxylase (1-18:1, 2-16:1), Golgi membrane | phosphatidyl-L-serine (1-18:1, 2-16:1) => CO2 + phosphatidylethanolamine (1-18:1, 2-16:1) | Golgi membrane | 4.1.1.65 | PSD2 | 22345606
r_2476: PS decarboxylase (1-16:0, 2-18:1), Golgi membrane | phosphatidyl-L-serine (1-16:0, 2-18:1) => CO2 + phosphatidylethanolamine (1-16:0, 2-18:1) | Golgi membrane | 4.1.1.65 | PSD2 | 22345606
r_2477: PS decarboxylase (1-16:1, 2-18:1), Golgi membrane | phosphatidyl-L-serine (1-16:1, 2-18:1) => CO2 + phosphatidylethanolamine (1-16:1, 2-18:1) | Golgi membrane | 4.1.1.65 | PSD2 | 22345606
r_2478: PS decarboxylase (1-18:0, 2-18:1), Golgi membrane | phosphatidyl-L-serine (1-18:0, 2-18:1) => CO2 + phosphatidylethanolamine (1-18:0, 2-18:1) | Golgi membrane | 4.1.1.65 | PSD2 | 22345606
r_2479: PS decarboxylase (1-18:1, 2-18:1), Golgi membrane | phosphatidyl-L-serine (1-18:1, 2-18:1) => CO2 + phosphatidylethanolamine (1-18:1, 2-18:1) | Golgi membrane | 4.1.1.65 | PSD2 | 22345606
r_2480: PS decarboxylase (1-16:0, 2-16:1), vacuolar membrane | phosphatidyl-L-serine (1-16:0, 2-16:1) => CO2 + phosphatidylethanolamine (1-16:0, 2-16:1) | vacuolar membrane | 4.1.1.65 | PSD2 | 22345606
r_2481: PS decarboxylase (1-16:1, 2-16:1), vacuolar membrane | phosphatidyl-L-serine (1-16:1, 2-16:1) => CO2 + phosphatidylethanolamine (1-16:1, 2-16:1) | vacuolar membrane | 4.1.1.65 | PSD2 | 22345606
r_2482: PS decarboxylase (1-18:0, 2-16:1), vacuolar membrane | phosphatidyl-L-serine (1-18:0, 2-16:1) => CO2 + phosphatidylethanolamine (1-18:0, 2-16:1) | vacuolar membrane | 4.1.1.65 | PSD2 | 22345606
r_2483: PS decarboxylase (1-18:1, 2-16:1), vacuolar membrane | phosphatidyl-L-serine (1-18:1, 2-16:1) => CO2 + phosphatidylethanolamine (1-18:1, 2-16:1) | vacuolar membrane | 4.1.1.65 | PSD2 | 22345606
r_2484: PS decarboxylase (1-16:0, 2-18:1), vacuolar membrane | phosphatidyl-L-serine (1-16:0, 2-18:1) => CO2 + phosphatidylethanolamine (1-16:0, 2-18:1) | vacuolar membrane | 4.1.1.65 | PSD2 | 22345606
r_2485: PS decarboxylase (1-16:1, 2-18:1), vacuolar membrane | phosphatidyl-L-serine (1-16:1, 2-18:1) => CO2 + phosphatidylethanolamine (1-16:1, 2-18:1) | vacuolar membrane | 4.1.1.65 | PSD2 | 22345606